two-component response regulator CheY regulatory component of sensory transduction system for chemotaxis (cheY, PA1456)

Organism: Pseudomonas aeruginosa PAO1
Location: Cytoplasmic
General function: phosphorelay signal transduction system, regulation of chemotaxis, positive regulation of single-species biofilm formation
Specific function: phosphorelay response regulator activity

Gene Ontology
Function: phosphorelay response regulator activity
Process: phosphorelay signal transduction system; regulation of chemotaxis; positive regulation of single-species biofilm formation